Reaction: [myosin-light-chain]-phosphate phosphohydrolase
KEGG reaction R03151

Equation:
Myosin light chain phosphate + H2O <=> Myosin light chain + Orthophosphate

Compounds:
* H2O (C00001, H2O)
* Orthophosphate (C00009, H3PO4)
* Myosin light chain (C01003, C4H6N2O3R2)
* Myosin light chain phosphate (C03875, C4H7N2O6PR2)

Substrate-product pairs:
* Myosin light chain / Myosin light chain phosphate (RC00017)

Enzymes:
* [myosin-light-chain] phosphatase (EC 3.1.3.53)

Cross-references:
* RHEA: 12852
